A KEGG organism pathway
Organism: Homo sapiens (human) (Eukaryotes > Animals > Mammals > Primates)

[Interactions and regulation]
Key: -> activation, -| inhibition, => induced expression, =| repressed expression, --- binding, -+- dissociation, ..> indirect effect, -/- lost interaction, ... state change.
the complex of IGF1R + INS -> IRS1/IRS4/IRS2
the complex of IGF1R + INS -> RRAS2 group (RRAS2, MRAS, HRAS, KRAS, NRAS, RRAS) (indirect effect)
IRS1/IRS4/IRS2 -> PIK3CA group (PIK3CA, PIK3CB, PIK3CD, PIK3R1, PIK3R2, PIK3R3, P3R3URF-PIK3R3)
PIK3CA group -> Phosphatidylinositol-3,4,5-trisphosphate (phosphorylation)
Phosphatidylinositol-3,4,5-trisphosphate -> PDPK1
PDPK1 -> AKT3/AKT1/AKT2 (phosphorylation)
AKT3/AKT1/AKT2 -| the complex of TSC2 + TSC1 (phosphorylation)
the complex of TSC2 + TSC1 -| RHEB
RHEB -> the complex of RPTOR + DEPTOR + MTOR + AKT1S1 + MLST8
the complex of RPTOR + DEPTOR + MTOR + AKT1S1 + MLST8 -> IGBP1; RPS6KB1/RPS6KB2
the complex of RPTOR + DEPTOR + MTOR + AKT1S1 + MLST8 -| ULK1/ULK2; ATG13 (phosphorylation)
RPS6KB1/RPS6KB2 -| IRS1/IRS4/IRS2 (indirect effect)
IGBP1 -> PPP2CA/PPP2CB
PPP2CA/PPP2CB -| ULK1/ULK2 (dephosphorylation)
ULK1/ULK2 -> ATG2A/ATG2B; RB1CC1; ATG13; BECN2/BECN1; AMBRA1; SMCR8 (phosphorylation)
ULK1/ULK2 -> ATG14
ULK1/ULK2 --- ATG101
ATG13 -> ATG9B/ATG9A; ATG14; VMP1
ATG13 --- RB1CC1; ATG101
RB1CC1 -> ATG16L1/ATG16L2
VMP1 -> BECN2/BECN1
BECN2/BECN1 -> NRBF2; PIK3C3
NRBF2 -> PIK3C3
PIK3C3 -> 1-Phosphatidyl-D-myo-inositol (phosphorylation)
ATG14 -> NRBF2
ATG14 --- BECN2/BECN1
ATG2A/ATG2B --- WDR45 group (WDR45, WIPI2, WIPI1, WDR45B)
WDR45 group -> ATG16L1/ATG16L2
AMBRA1 -> BECN2/BECN1 (phosphorylation)
AMBRA1 -> TRAF6
TRAF6 -> ULK1/ULK2 (ubiquitination)
RRAS2 group -> PDPK1 (indirect effect)
RRAS2 group -> RAF1
RAF1 -> MAP2K1/MAP2K2 (phosphorylation)
MAP2K1/MAP2K2 -> MAPK1/MAPK3 (phosphorylation)
MAPK1/MAPK3 -> the complex of TSC2 + TSC1 (phosphorylation)
PTEN -| Phosphatidylinositol-3,4,5-trisphosphate (dephosphorylation)
DEPTOR -| MTOR
the complex of TBK1 + TANK -> SMCR8 (phosphorylation)
the complex of C9orf72 + WDR41 + SMCR8 -> RAB39B/RAB8A
RAB39B/RAB8A --- GDP
RAB39B/RAB8A --- GTP
RAB39B/RAB8A -> SQSTM1
RAB1A -> C9orf72
C9orf72 --- ULK1/ULK2; ATG13; RB1CC1
HIF1A -> DDIT4; BNIP3 (indirect effect)
BNIP3 -| RHEB; the complex of BCL2 + BCL2L1
the complex of BCL2 + BCL2L1 -| BECN2/BECN1
DDIT4 -> the complex of TSC2 + TSC1
PRKCD -> MAPK8/MAPK9/MAPK10
MAPK8/MAPK9/MAPK10 -| the complex of BCL2 + BCL2L1 (phosphorylation)
the complex of RRAGB/RRAGA + RRAGD/RRAGC -> the complex of RPTOR + DEPTOR + MTOR + AKT1S1 + MLST8
MLST8 --- MTOR
CAMKK2 -> PRKAA1/PRKAA2 (phosphorylation)
PRKAA1/PRKAA2 -> the complex of TSC2 + TSC1 (phosphorylation)
PRKAA1/PRKAA2 -| RPTOR (phosphorylation)
RPTOR --- MTOR
MAP3K7 -> PRKAA1/PRKAA2 (phosphorylation)
PRKACA/PRKACB/PRKACG -| PRKAA1/PRKAA2; ULK1/ULK2; ATG13; GABARAP group (GABARAP, GABARAPL2, GABARAPL1, MAP1LC3BP1, MAP1LC3C, MAP1LC3B2, MAP1LC3B, MAP1LC3A) (phosphorylation)
PRKACA/PRKACB/PRKACG -> AKT1S1 (phosphorylation)
AKT1S1 -| MTOR; RPTOR
ITPR1 -| BECN2/BECN1
TP53INP2 -> VMP1; GABARAP group
STX17 -> ATG14
SUPT20HL1/SUPT20HL2/SUPT20H -> ATG9B/ATG9A
SH3GLB1 -> UVRAG; ATG9B/ATG9A
UVRAG -| ATG14 (indirect effect)
UVRAG -> RUBCN; BECN2/BECN1
RUBCN -| PIK3C3 (indirect effect)
PRAP1 -> STK11 (indirect effect)
STK11 -> PRKAA1/PRKAA2 (phosphorylation)
ERN1 -> MAPK8/MAPK9/MAPK10 (indirect effect)
EIF2AK3 phosphorylates EIF2S1
EIF2AK4 phosphorylates EIF2S1
DAPK1/DAPK3/DAPK2 -> BECN2/BECN1 (phosphorylation)
BAD -| the complex of BCL2 + BCL2L1
HMGB1 -> BECN2/BECN1
PIK3R4 -> PIK3C3
MTMR3/MTMR4 -| 1-Phosphatidyl-1D-myo-inositol 3-phosphate (dephosphorylation)
1-Phosphatidyl-1D-myo-inositol 3-phosphate -> WDR45 group; ZFYVE1
MTMR14 -| 1-Phosphatidyl-1D-myo-inositol 3-phosphate (dephosphorylation)
ATG7 -> ATG12; GABARAP group
ATG12 --- ATG5
ATG10 -> ATG12
ATG16L1/ATG16L2 --- the complex of ATG5 + ATG12
RAB33B -> ATG16L1/ATG16L2
the complex of ATG12 + ATG5 + ATG16L1/ATG16L2 -> ATG3
the complex of ATG12 + ATG5 + ATG16L1/ATG16L2 -> GABARAP group (indirect effect)
ATG3 -> GABARAP group
PRKCQ -> GABARAP group (indirect effect)
ATG4A group (ATG4A, ATG4B, ATG4C, ATG4D) -> GABARAP group
CFLAR -| ATG3
Phosphatidylethanolamine --- GABARAP group
GABARAP group --- OPTN group (OPTN, CALCOCO2, WDFY3, NBR1, SQSTM1, TAX1BP1)
OPTN group --- RPS27A group (RPS27A, UBA52, UBB, UBC)
STX17 --- SNAP29
SNAP29 --- VAMP8
YKT6 --- SNAP29
SNAP29 --- STX7
GABARAP group --- EPG5; PLEKHM1; VPS39 group (VPS39, VPS41, VPS11, VPS18, VPS16, VPS33A); BIRC6; GORASP2/GORASP1
EPG5 --- RAB7B/RAB7A
GORASP2/GORASP1 --- LAMP1/LAMP2
VPS39 group --- RAB7B/RAB7A
PLEKHM1 --- RAB7B/RAB7A

[Genes]
AKT3 (10000): AKT serine/threonine kinase 3 [K04456; EC 2.7.11.1]
TANK (10010): TRAF family member associated NFKB activator [K12650]
SUPT20HL1 (100130302): SUPT20H like 1 [K21245]
OPTN (10133): optineurin [K19946]
CALCOCO2 (10241): calcium binding and coiled-coil domain 2 [K21348]
RRAGB (10325): Ras related GTP binding B [K16185]
ATG7 (10533): autophagy related 7 [K08337]
CAMKK2 (10645): calcium/calmodulin dependent protein kinase kinase 2 [K07359; EC 2.7.11.17]
YKT6 (10652): YKT6 vesicular SNARE protein [K08516]
RRAGA (10670): Ras related GTP binding A [K16185]
P3R3URF-PIK3R3 (110117499): P3R3URF-PIK3R3 readthrough [K02649]
WDR45 (11152): WD repeat domain 45 [K22991]
GABARAP (11337): GABA type A receptor-associated protein [K08341]
GABARAPL2 (11345): GABA type A receptor associated protein like 2 [K08341]
ATG4A (115201): autophagy related 4A cysteine peptidase [K08342; EC 3.4.22.-]
RAB39B (116442): RAB39B, member RAS oncogene family [K07925]
PRAP1 (118471): proline rich acidic protein 1 [K21250]
SMCR8 (140775): SMCR8-C9orf72 complex subunit [K23611]
CTSB (1508): cathepsin B [K01363; EC 3.4.22.1]
CTSD (1509): cathepsin D [K01379; EC 3.4.23.5]
CTSL (1514): cathepsin L [K01365; EC 3.4.22.15]
DAPK1 (1612): death associated protein kinase 1 [K08803; EC 2.7.11.1]
DAPK3 (1613): death associated protein kinase 3 [K08803; EC 2.7.11.1]
SUPT20HL2 (170067): SUPT20H like 2 [K21245]
EIF2S1 (1965): eukaryotic translation initiation factor 2 subunit alpha [K03237]
C9orf72 (203228): C9orf72-SMCR8 complex subunit [K23609]
AKT1 (207): AKT serine/threonine kinase 1 [K04456; EC 2.7.11.1]
AKT2 (208): AKT serine/threonine kinase 2 [K04456; EC 2.7.11.1]
ERN1 (2081): endoplasmic reticulum to nucleus signaling 1 [K08852; EC 2.7.11.1, 3.1.26.-]
RRAS2 (22800): RAS related 2 [K07830]
MRAS (22808): muscle RAS oncogene homolog [K07831]
ATG14 (22863): autophagy related 14 [K17889]
WDFY3 (23001): WD repeat and FYVE domain containing 3 [K22262]
ATG2A (23130): autophagy related 2A [K17906]
ATG4B (23192): autophagy related 4B cysteine peptidase [K08342; EC 3.4.22.-]
VPS39 (23339): VPS39 subunit of HOPS complex [K20183]
DAPK2 (23604): death associated protein kinase 2 [K08803; EC 2.7.11.1]
GABARAPL1 (23710): GABA type A receptor associated protein like 1 [K08341]
MTOR (2475): mechanistic target of rapamycin kinase [K07203; EC 2.7.11.1]
GORASP2 (26003): golgi reassembly stacking protein 2 [K26797]
WIPI2 (26100): WD repeat domain, phosphoinositide interacting 2 [K17908]
VPS41 (27072): VPS41 subunit of HOPS complex [K20184]
ATG9B (285973): autophagy related 9B [K17907]
TBK1 (29110): TANK binding kinase 1 [K05410; EC 2.7.11.10]
NRBF2 (29982): nuclear receptor binding factor 2 [K21246]
PIK3R4 (30849): phosphoinositide-3-kinase regulatory subunit 4 [K08333; EC 2.7.11.1]
HIF1A (3091): hypoxia inducible factor 1 subunit alpha [K08268]
HMGB1 (3146): high mobility group box 1 [K10802]
HRAS (3265): HRas proto-oncogene, GTPase [K02833]
RAB7B (338382): RAB7B, member RAS oncogene family [K07898]
IGBP1 (3476): immunoglobulin binding protein 1 [K17606]
IGF1R (3480): insulin like growth factor 1 receptor [K05087; EC 2.7.10.1]
INS (3630): insulin [K04526]
IRS1 (3667): insulin receptor substrate 1 [K16172]
ITPR1 (3708): inositol 1,4,5-trisphosphate receptor type 1 [K04958]
KRAS (3845): KRAS proto-oncogene, GTPase [K07827]
LAMP1 (3916): lysosomal associated membrane protein 1 [K06528]
LAMP2 (3920): lysosomal associated membrane protein 2 [K06528]
MAP1LC3BP1 (392288): microtubule associated protein 1 light chain 3 beta pseudogene 1 [K10435]
NBR1 (4077): NBR1 autophagy cargo receptor [K17987]
RAB8A (4218): RAB8A, member RAS oncogene family [K07901]
EIF2AK4 (440275): eukaryotic translation initiation factor 2 alpha kinase 4 [K16196; EC 2.7.11.1]
MAP1LC3C (440738): microtubule associated protein 1 light chain 3 gamma [K10435]
BECN2 (441925): beclin 2 [K08334]
NRAS (4893): NRAS proto-oncogene, GTPase [K07828]
SH3GLB1 (51100): SH3 domain containing GRB2 like, endophilin B1 [K11248]
PDPK1 (5170): 3-phosphoinositide dependent protein kinase 1 [K06276; EC 2.7.11.1]
PIK3C3 (5289): phosphatidylinositol 3-kinase catalytic subunit type 3 [K00914; EC 2.7.1.137]
PIK3CA (5290): phosphatidylinositol-4,5-bisphosphate 3-kinase catalytic subunit alpha [K00922; EC 2.7.1.153]
PIK3CB (5291): phosphatidylinositol-4,5-bisphosphate 3-kinase catalytic subunit beta [K00922; EC 2.7.1.153]
PIK3CD (5293): phosphatidylinositol-4,5-bisphosphate 3-kinase catalytic subunit delta [K00922; EC 2.7.1.153]
PIK3R1 (5295): phosphoinositide-3-kinase regulatory subunit 1 [K02649]
PIK3R2 (5296): phosphoinositide-3-kinase regulatory subunit 2 [K02649]
ZFYVE1 (53349): zinc finger FYVE-type containing 1 [K17603]
DDIT4 (54541): DNA damage inducible transcript 4 [K08270]
STX17 (55014): syntaxin 17 [K08491]
ATG16L1 (55054): autophagy related 16 like 1 [K17890]
WIPI1 (55062): WD repeat domain, phosphoinositide interacting 1 [K17908]
ATG2B (55102): autophagy related 2B [K17906]
PPP2CA (5515): protein phosphatase 2 catalytic subunit alpha [K04382; EC 3.1.3.16]
PPP2CB (5516): protein phosphatase 2 catalytic subunit beta [K04382; EC 3.1.3.16]
WDR41 (55255): WD repeat domain 41 [K23610]
SUPT20H (55578): SPT20 homolog, SAGA complex component [K21245]
PRKAA1 (5562): protein kinase AMP-activated catalytic subunit alpha 1 [K07198; EC 2.7.11.31]
AMBRA1 (55626): autophagy and beclin 1 regulator 1 [K17985]
PRKAA2 (5563): protein kinase AMP-activated catalytic subunit alpha 2 [K07198; EC 2.7.11.31]
PRKACA (5566): protein kinase cAMP-activated catalytic subunit alpha [K04345; EC 2.7.11.11]
PRKACB (5567): protein kinase cAMP-activated catalytic subunit beta [K04345; EC 2.7.11.11]
PRKACG (5568): protein kinase cAMP-activated catalytic subunit gamma [K04345; EC 2.7.11.11]
PRKCD (5580): protein kinase C delta [K06068; EC 2.7.11.13]
VPS11 (55823): VPS11 core subunit of CORVET and HOPS complexes [K20179]
PRKCQ (5588): protein kinase C theta [K06068, K18052; EC 2.7.11.13, 2.7.11.13]
MAPK1 (5594): mitogen-activated protein kinase 1 [K04371; EC 2.7.11.24]
MAPK3 (5595): mitogen-activated protein kinase 3 [K04371; EC 2.7.11.24]
MAPK8 (5599): mitogen-activated protein kinase 8 [K04440; EC 2.7.11.24]
MAPK9 (5601): mitogen-activated protein kinase 9 [K04440; EC 2.7.11.24]
MAPK10 (5602): mitogen-activated protein kinase 10 [K04440; EC 2.7.11.24]
MAP2K1 (5604): mitogen-activated protein kinase kinase 1 [K04368; EC 2.7.12.2]
MAP2K2 (5605): mitogen-activated protein kinase kinase 2 [K04369; EC 2.7.12.2]
WDR45B (56270): WD repeat domain 45B [K22991]
BAD (572): BCL2 associated agonist of cell death [K02158]
PTEN (5728): phosphatase and tensin homolog [K01110; EC 3.1.3.16, 3.1.3.48, 3.1.3.67]
BIRC6 (57448): baculoviral IAP repeat containing 6 [K10586; EC 2.3.2.23]
RPTOR (57521): regulatory associated protein of MTOR complex 1 [K07204]
VPS18 (57617): VPS18 core subunit of CORVET and HOPS complexes [K20181]
EPG5 (57724): ectopic P-granules 5 autophagy tethering factor [K23883]
TP53INP2 (58476): tumor protein p53 inducible nuclear protein 2 [K21247]
RRAGD (58528): Ras related GTP binding D [K16186]
RAB1A (5861): RAB1A, member RAS oncogene family [K07874]
RAF1 (5894): Raf-1 proto-oncogene, serine/threonine kinase [K04366; EC 2.7.11.1]
BCL2 (596): BCL2 apoptosis regulator [K02161]
BCL2L1 (598): BCL2 like 1 [K04570]
RHEB (6009): Ras homolog, mTORC1 binding [K07208]
ATG101 (60673): autophagy related 101 [K19730]
RPS6KB1 (6198): ribosomal protein S6 kinase B1 [K04688; EC 2.7.11.1]
RPS6KB2 (6199): ribosomal protein S6 kinase B2 [K04688; EC 2.7.11.1]
RPS27A (6233): ribosomal protein S27a [K02977]
RRAS (6237): RAS related [K07829]
RRAGC (64121): Ras related GTP binding C [K16186]
MLST8 (64223): MTOR associated protein MLST8 [K08266]
MAP1LC3B2 (643246): microtubule associated protein 1 light chain 3 beta 2 [K10435]
MTMR14 (64419): myotubularin related protein 14 [K18086; EC 3.1.3.64, 3.1.3.95]
ATG3 (64422): autophagy related 3 [K08343]
VPS16 (64601): VPS16 core subunit of CORVET and HOPS complexes [K20180]
GORASP1 (64689): golgi reassembly stacking protein 1 [K26797]
DEPTOR (64798): DEP domain containing MTOR interacting protein [K20402]
VPS33A (65082): VPS33A core subunit of CORVET and HOPS complexes [K20182]
BNIP3 (664): BCL2 interacting protein 3 [K15464]
STK11 (6794): serine/threonine kinase 11 [K07298; EC 2.7.11.1]
MAP3K7 (6885): mitogen-activated protein kinase kinase kinase 7 [K04427; EC 2.7.11.25]
TRAF6 (7189): TNF receptor associated factor 6 [K03175; EC 2.3.2.27]
TSC1 (7248): TSC complex subunit 1 [K07206]
TSC2 (7249): TSC complex subunit 2 [K07207]
UBA52 (7311): ubiquitin A-52 residue ribosomal protein fusion product 1 [K02927]
UBB (7314): ubiquitin B [K08770]
UBC (7316): ubiquitin C [K08770]
UVRAG (7405): UV radiation resistance associated [K21249]
RAB7A (7879): RAB7A, member RAS oncogene family [K07897; EC 3.6.5.2]
ATG9A (79065): autophagy related 9A [K17907]
MAP1LC3B (81631): microtubule associated protein 1 light chain 3 beta [K10435]
VMP1 (81671): vacuole membrane protein 1 [K21248]
RAB33B (83452): RAB33B, member RAS oncogene family [K07920]
ATG10 (83734): autophagy related 10 [K17888]
ULK1 (8408): unc-51 like autophagy activating kinase 1 [K08269, K21357; EC 2.7.11.1, 2.7.11.1]
STX7 (8417): syntaxin 7 [K08488]
AKT1S1 (84335): AKT1 substrate 1 [K16184]
MAP1LC3A (84557): microtubule associated protein 1 light chain 3 alpha [K10435]
IRS4 (8471): insulin receptor substrate 4 [K17446]
ATG4C (84938): autophagy related 4C cysteine peptidase [K08342; EC 3.4.22.-]
ATG4D (84971): autophagy related 4D cysteine peptidase [K08342; EC 3.4.22.-]
PIK3R3 (8503): phosphoinositide-3-kinase regulatory subunit 3 [K02649]
IRS2 (8660): insulin receptor substrate 2 [K07187]
VAMP8 (8673): vesicle associated membrane protein 8 [K08512]
BECN1 (8678): beclin 1 [K08334]
CFLAR (8837): CASP8 and FADD like apoptosis regulator [K04724]
SQSTM1 (8878): sequestosome 1 [K14381]
TAX1BP1 (8887): Tax1 binding protein 1 [K21347]
MTMR3 (8897): myotubularin related protein 3 [K18082; EC 3.1.3.48, 3.1.3.64, 3.1.3.95]
ATG16L2 (89849): autophagy related 16 like 2 [K20868]
MTMR4 (9110): myotubularin related protein 4 [K18082; EC 3.1.3.48, 3.1.3.64, 3.1.3.95]
ATG12 (9140): autophagy related 12 [K08336]
SNAP29 (9342): synaptosome associated protein 29 [K08509]
EIF2AK3 (9451): eukaryotic translation initiation factor 2 alpha kinase 3 [K08860; EC 2.7.11.1]
ATG5 (9474): autophagy related 5 [K08339]
ULK2 (9706): unc-51 like autophagy activating kinase 2 [K08269; EC 2.7.11.1]
RUBCN (9711): rubicon autophagy regulator [K19330]
ATG13 (9776): autophagy related 13 [K08331]
RB1CC1 (9821): RB1 inducible coiled-coil 1 [K17589]
PLEKHM1 (9842): pleckstrin homology and RUN domain containing M1 [K23282]

[Compounds on the reference map, across all species]
GDP; GTP; Phosphatidylethanolamine; 1-Phosphatidyl-D-myo-inositol; 1-Phosphatidyl-1D-myo-inositol 3-phosphate; Phosphatidylinositol-3,4,5-trisphosphate

Name of this pathway: Autophagy - animal - Homo sapiens (human)
KEGG pathway hsa04140
Class: Cellular Processes > Transport and catabolism

Autophagy (or macroautophagy) is a cellular catabolic pathway involving in protein degradation, organelle turnover, and non-selective breakdown of cytoplasmic components, which is evolutionarily conserved among eukaryotes and exquisitely regulated. This progress initiates with production of the autophagosome, a double-membrane intracellular structure of reticular origin that engulfs cytoplasmic contents and ultimately fuses with lysosomes for cargo degradation. Autophagy is regulated in response to extra- or intracellular stress and signals such as starvation, growth factor deprivation and ER stress. Constitutive level of autophagy plays an important role in cellular homeostasis and maintains quality control of essential cellular components.

[Network elements]
Autophagy-vesicle nucleation/elongation/maturation, mTORC1-PI3KC3-C1 (N00155): mTORC1 -> ULK1_complex -> PI3KC3-C1
Autophagy-vesicle nucleation/elongation/maturation, LC3-II formation (N00156): LC3 -- ATG4 >> ATG7 >> ATG3 >> (ATG12+ATG5+ATG16L1) -> LC3-II
C9orf72-mediated autophagy initiation (N01142): RAB1A -> (C9orf72+WDR41+SMCR8) -> ULK1_complex
Autophagy-vesicle nucleation/elongation/maturation, PI3P synthesis by PI3KC3-C1 (N01715): PI -- PI3KC3-C1 -> PI3P -> (WIPI,ZFYVE1)
Autophagy-vesicle nucleation/elongation/maturation, sequestosome-1-like receptor (N01716): Ubiquitinated_protein == (SQSTM1,NBR1,OPTN,CALCOCO2,TAX1BP1,WDFY3) == LC3-II
Autophagy-vesicle nucleation/elongation/maturation, PACER-RUBCN-PI3KC3-C2 (N01718): RUBCNL -| RUBCN -| PI3KC3-C2
Autophagosome and lysosome fusion, trans-SNARE (N01720): (VAMP8,STX7) == SNAP29 == (STX17,YKT6)
Autophagosome and lysosome fusion, tethering factor (N01721): RAB7 == (EPG5,PLEKHM1,BIRC6,HOPS,TECPR2) == LC3-II
Autophagosome and lysosome fusion, tethering factor, GRASP55 (N01722): LAMP2 == GORASP2 == LC3-II

[Drugs]
Olgotrelvir (USAN); Olgotrelvir sodium (USAN); Inlexisertib (USAN/INN)

[Related pathways]
MAPK signaling pathway; Protein processing in endoplasmic reticulum; Lysosome; mTOR signaling pathway; AMPK signaling pathway; Insulin signaling pathway

[References]
Meijer AJ and Codogno P. Regulation and role of autophagy in mammalian cells. Int J Biochem Cell Biol 36:2445-62 (2004) doi:10.1016/j.biocel.2004.02.002
Deretic V. Autophagy in innate and adaptive immunity. Trends Immunol 26:523-8 (2005) doi:10.1016/j.it.2005.08.003
Levine B and Yuan J. Autophagy in cell death: an innocent convict? J Clin Invest 115:2679-88 (2005) doi:10.1172/JCI26390
Tanida I et al. LC3 conjugation system in mammalian autophagy. Int J Biochem Cell Biol 36:2503-18 (2004) doi:10.1016/j.biocel.2004.05.009
Lum JJ et al. Autophagy in metazoans: cell survival in the land of plenty. Nat Rev Mol Cell Biol 6:439-48 (2005) doi:10.1038/nrm1660
Reggiori F and Klionsky DJ. Autophagosomes: biogenesis from scratch? Curr Opin Cell Biol 17:415-22 (2005) doi:10.1016/j.ceb.2005.06.007
Klionsky DJ and Emr SD. Autophagy as a regulated pathway of cellular degradation. Science 290:1717-21 (2000) doi:10.1126/science.290.5497.1717
Bechet D et al. Lysosomal proteolysis in skeletal muscle. Int J Biochem Cell Biol 37:2098-114 (2005) doi:10.1016/j.biocel.2005.02.029
He C and Klionsky DJ. Regulation mechanisms and signaling pathways of autophagy. Annu Rev Genet 43:67-93 (2009) doi:10.1146/annurev-genet-102808-114910
Yang Z and Klionsky DJ. An overview of the molecular mechanism of autophagy. Curr Top Microbiol Immunol 335:1-32 (2009) doi:10.1007/978-3-642-00302-8_1
Yang Z and Klionsky DJ. Mammalian autophagy: core molecular machinery and signaling regulation. Curr Opin Cell Biol 22:124-31 (2010) doi:10.1016/j.ceb.2009.11.014
Chen Y and Klionsky DJ. The regulation of autophagy - unanswered questions. J Cell Sci 124:161-70 (2011) doi:10.1242/jcs.064576
Mizushima N et al. The role of Atg proteins in autophagosome formation. Annu Rev Cell Dev Biol 27:107-32 (2011) doi:10.1146/annurev-cellbio-092910-154005
Russell RC et al. Autophagy regulation by nutrient signaling. Cell Res 24:42-57 (2014) doi:10.1038/cr.2013.166
Noda NN and Fujioka Y. Atg1 family kinases in autophagy initiation. Cell Mol Life Sci 72:3083-96 (2015) doi:10.1007/s00018-015-1917-z
